Severe acute respiratory syndrome
KEGG disease H00402
Also called: SARS
Category: Viral infectious disease

Severe acute respiratory syndrome (SARS) is a viral respiratory illness caused by SARS coronavirus. SARS first emerged in 2002 and gained global from 2002 to 2003. The main mode of transmission of SARS coronavirus is person-to-person spread through inhalation of respiratory droplets.

## Pathogens
  SARS coronavirus

## Classification
  Human diseases in ICD-11 classification > 01 Certain infectious or parasitic diseases > Certain zoonotic viral diseases > 1D65  Severe acute respiratory syndrome
  Genome-based classification of infectious diseases > Viral infections > Infections caused by +ssRNA viruses
  Infectious diseases by law in Japan [br08406.html]
  Specified pathogens by law in Japan [br08416.html]

## Cross-references
  ICD-11: 1D65
  MeSH: D045169
  MedlinePlus: 007192

## References
  Anderson LJ and Tong S. Update on SARS research and other possibly zoonotic coronaviruses. Int J Antimicrob Agents 36 Suppl 1:S21-5 (2010) doi:10.1016/j.ijantimicag.2010.06.016
  Weiss SR and Leibowitz JL. Coronavirus pathogenesis. Adv Virus Res 81:85-164 (2011) doi:10.1016/B978-0-12-385885-6.00009-2
  Hui DS and Chan PK. Severe acute respiratory syndrome and coronavirus. Infect Dis Clin North Am 24:619-38 (2010) doi:10.1016/j.idc.2010.04.009
  Hui DSC and Zumla A. Severe Acute Respiratory Syndrome: Historical, Epidemiologic, and Clinical Features. Infect Dis Clin North Am 33:869-889 (2019) doi:10.1016/j.idc.2019.07.001
